(2-aminoethyl)phosphonate:pyruvate aminotransferase
KEGG reaction R04152

Equation
2-Aminoethylphosphonate + Pyruvate <=> Phosphonoacetaldehyde + L-Alanine

Compounds
Pyruvate (C00022, C3H4O3)
L-Alanine (C00041, C3H7NO2)
Phosphonoacetaldehyde (C03167, C2H5O4P)
2-Aminoethylphosphonate (C03557, C2H8NO3P)

Substrate-product pairs
Pyruvate / L-Alanine (RC00008)
Phosphonoacetaldehyde / 2-Aminoethylphosphonate (RC00062)

Pathways
Phosphonate and phosphinate metabolism (map00440)
Metabolic pathways (map01100)
Microbial metabolism in diverse environments (map01120)

Enzymes
2-aminoethylphosphonate---pyruvate transaminase (EC 2.6.1.37)

Orthologs
2-aminoethylphosphonate-pyruvate transaminase (phnW, K03430)

Cross-references
RHEA: 17024
